# THAP10
Organism: Homo sapiens
Identifier: Q9P2Z0
Protein name: THAP domain-containing protein 10

Regulation collected from pathway and interaction resources:
1. E2F4 (Transcription factor E2F4) regulates transcription of THAP10 [ENCODE-proximal, HTRIdb; PMID 17531812]
2. Binding partners, no direction known: DYNLL2 [HPRD, SPIKE; PMID 16189514]; KRTAP4-12 [HPRD, SPIKE; PMID 16189514, 16713569]

Intercellular roles and location: intracellular